Pathway figure: Targeting tyrosine-kinases and estrogen receptor abrogates resistance to endocrine therapy in breast cancer
Paper: Targeting tyrosine-kinases and estrogen receptor abrogates resistance to endocrine therapy in breast cancer. Shuying Liu, et al. Oncotarget. 2014 Oct;5(19):9049-9064. PMC4253418, Figure 7
Candidate Homo sapiens genes, from OCR of the figure and alias matching: WNT3, RYK, SRC, GSK3B, APC, MTOR, CTNNB1, CCND1, CCNB1, TF

Caption: Beginning with phospho-RTK and other kinase screening and functional proteomic analysis with RPPA on LTED ER-positive breast cancer cells with or without treatment with fulvestrant, dasatinib or MK0646 and combining the published reports, a resultant pathway signature mediated by LTED and the targeting therapies is illustrated. After targeting estrogen therapy, small number of tumor cells acquired adaptive capacities, including: 1) compensatory increase ER Expression; 2) activation of multiple receptor tyrosine kinases; 3) signal crosstalk between ER and growth factor receptor pathways. Fulvestrant down-regulates ER and suppresses the signal crosstalk (pink frame). Dasatinib targets multiple RTKs, including EphAs, HGRR, RYK as well as non-receptor tyrosine kinases. Combination of fulvestrant and dasatinib inhibits cancer cell proliferation and invasion by blocking multiple receptor or non-receptor tyrosine kinase and targeting ER and crosstalk between ER and growth factor signaling. MK0646 targets IGF1R and Insulin R pathway, however, somehow activates RYK and Wnt pathway, leading β-catenin accumulation and relocates in nuclei, where, in turn, induce transcription of c-Myc and cyclin D1.
